Regulon: PsrA regulon
Organism: Burkholderia sp. 383
Source: RegPrecise 3
Regulator type: Transcription factor
Regulation mode: repressor
Size: 7 genes in 2 operons
Method: comparative genomics reconstruction; positions are relative to the first gene's start codon
Biological process: Fatty acid degradation
Effector: Oleate
Regulator family: TetR
Regulator locus tag: Bcep18194_A4675
Regulog: PsrA - Burkholderia

Regulated operons:
Operon fabH-fabD-fabG-acpP-fabF
  Site: GATCAAACGCGGGTATGATG at -178 (score 5.9)
  fabH (Bcep18194_A4233): 3-oxoacyl-[acyl-carrier-protein] synthase, KASIII (EC 2.3.1.41)
  fabD (Bcep18194_A4234): Malonyl CoA-acyl carrier protein transacylase (EC 2.3.1.39)
  fabG (Bcep18194_A4235): 3-oxoacyl-[acyl-carrier protein] reductase (EC 1.1.1.100)
  acpP (Bcep18194_A4236): Acyl carrier protein
  fabF (Bcep18194_A4237): 3-oxoacyl-[acyl-carrier-protein] synthase, KASII (EC 2.3.1.41)
Operon psrA-fadD
  Site: ATAAAAACGACTGTTTGAAT at -73 (score 5.4)
  psrA (Bcep18194_A4675): Transcriptional regulator for fatty acid degradation PsrA, TetR family
  fadD (Bcep18194_A4674): Long-chain-fatty-acid--CoA ligase (EC 6.2.1.3)
